A lipid-related gene of Macaca mulatta (LIPID MAPS Proteome Database).

KEGG pathways: Metabolic pathways; Steroid biosynthesis
GO function: iron ion binding (IEA); oxidoreductase activity (IEA)
GO process: fatty acid biosynthetic process (IEA)
GO component: integral component of membrane (IEA)
Domains: Fatty_acid_hydroxylase

This is SC5DL, sterol-C5-desaturase (ERG3 delta-5-desaturase homolog, S. cerevisiae)-like (Macaca mulatta).